# The Metal-Organic Complex (MOC) Anion Channel (MOC-ACh) Family (TC 1.D.208)

Transporter Classification Database family. Class 1: Channels/Pores; subclass 1.D: Non-Ribosomally Synthesized Channels.

The Metal-Organic Complex-Anion Channel (MOC-ACh) Family

Although there are examples of metal–organic complexes (MOC) as cation-selective channels (Jung et al. 2008), Nitschke, Keyser and colleagues described the first MOC to form an anion-selective channel in lipid membranes (see figure shown below; Haynes et al. 2017). Using a self-assembly strategy, these investigators prepared an open-ended container 50a that is 4 nm long with a pore diameter of 2.3 Å, large enough to accommodate halide anions. A crystal structure of the parent assembly 50b (R = CH3) showed a D5-symmetric prism with an open channel.

Top: Synthesis of 50a and 50b and the X-ray crystal structure of 50b. Bottom: Schematic view of the ion channel formed by 50b in a lipid bilayer and for the blocking of the channel by SDS. Copyright 2017, Wiley-VCH.

This MOC 50b has anions bound in 3 ways: (i) 5 perchlorates are fixed on the perimeter; (ii) a bromide, anchored by 10 C–H⋯anion interactions, sits in the centre; and (iii) sulfonates plug both portals. By attaching alkyl chains, the authors prepared 50a with a lipophilic surface that enables the MOC to insert into the lipid bilayer. Complementary experiments, in liposomes and in planar bilayers, showed that 50a is a halide-selective channel and that adding an amphiphilic anion can block the channel and turn off conduction (Davis et al. 2020).

Experiments in POPC vesicles revealed that 50a catalysed selective transport of spherical halides. Fluorescence quenching of lucigenin established that 50a enables Cl/NO3 exchange. Assays with HPTS showed that the MOC promoted transport of halide anions, with an EC50 = 50 μM for Cl. Cations did not impact ion exchange, consistent with 50a being anion-selective. The authors uncovered two other features about anion transport catalyzed by 50a: (1) the selectivity of I > Br > Cl correlates with ease of anion dehydration and (2) larger ClO4, NO3, pTsO anions were poorly transported. The authors proposed that the smaller, partially hydrated, halides can access the channel but larger anions can’t.

Kempf and Schmitzer 2017 reported MOC-promoted transmembrane transport of chloride and tetracycline (see the figure below). Using an ion-selective electrode to measure chloride efflux from EYPC liposomes, they found that addition of PdCl2 to a solution of pyridyl 51 increased chloride efflux 2-fold (Davis et al. 2020). The authors concluded that the active MOC is generated by self-assembly in the membrane. Molecular models of complexes of Pd2+@51, and transport experiments in cholesterol-containing liposomes supported the proposal that these MOCs might form ion channels. A mixture of PdCl2, ligand 52 and tetracycline lowered the sensitivity of resistant bacteria to the drug 60-fold. The authors suggested that a porous channel made by MOC 52 enables tetracycline to cross the bacterial membrane.

Structures of metal–organic complexes 51 and 52.